Equation: daidzein + ATP + H2O = daidzein 4'-O-phosphate + AMP + phosphate + 2 H(+)
Participants:
- daidzein [daidzein(1−)]: CHEBI:77764; formula C15H9O4, charge -1; SMILES O=c1c(-c2ccc(O)cc2)coc2cc([O-])ccc12
- ATP [ATP(4−)]: CHEBI:30616; formula C10H12N5O13P3, charge -4; SMILES Nc1ncnc2c1ncn2[C@@H]1O[C@H](COP(=O)([O-])OP(=O)([O-])OP(=O)([O-])[O-])[C@@H](O)[C@H]1O
- H2O [water]: CHEBI:15377; formula H2O, charge 0; SMILES O
- daidzein 4'-O-phosphate [daidzein 4'-O-phosphate(3−)]: CHEBI:747502; formula C15H8O7P, charge -3
- AMP [adenosine 5'-monophosphate(2−)]: CHEBI:456215; formula C10H12N5O7P, charge -2; SMILES Nc1ncnc2c1ncn2[C@@H]1O[C@H](COP(=O)([O-])[O-])[C@@H](O)[C@H]1O
- phosphate [hydrogenphosphate]: CHEBI:43474; formula HO4P, charge -2; SMILES O=P([O-])([O-])O
- 2 x H(+) [hydron]: CHEBI:15378; formula H, charge 1; SMILES [H+]
Status: approved, chemically balanced.

Literature: PMID:36084586

Enzyme classification: EC 2.7.9.7, Transferases; Transferring phosphorus-containing groups; Phosphotransferases with paired acceptors
Cross-references: MetaCyc RXN-25709
Comment: Published in: Hsu, C., Tsai, H.Y., Chen, S.D., Chang, C.F. and Su, N.W. Molecular insights into a promiscuous dikinase catalyzing monophosphorylation of structurally diverse natural polyphenols. ACS Catalysis 15 (2025) 13179–13191. DOI:10.1021/acscatal.5c03147
Rhea entry RHEA:87895.
